RASGRP3: innate immunity interactions
Curated in InnateDB. Organism: Homo sapiens.

- APP physically associates with RASGRP3 (physical association). protein array, PMID 21832049